galactan degradation locus of Geobacillus stearothermophilus (PUL0006)

Experimentally studied polysaccharide utilization locus (dbCAN-PUL).
Substrate: galactan
Direction: degradation
Organism: Geobacillus stearothermophilus
Genome: KF840174.1, 236-13867
Loci: gan1D-ganR2-gan4c-AHL67643.1-ganP-galS-galT2-galE2-galF2-galG2-frk
Evidence: enzyme activity assay
PMID: 24637762
CAZyme families: GH1
Paper: Purification, crystallization and preliminary crystallographic analysis of Gan1D, a GH1 6-phospho-beta-galactosidase from Geobacillus stearothermophilus T1. 24637762, Acta Crystallogr F Struct Biol Commun. 2014 Feb;70(Pt 2):225-31. doi: 10.1107/S2053230X13034778. Epub 2014 Jan 21.

Geobacillus stearothermophilus T1 is a Gram-positive thermophilic soil bacterium that contains an extensive system for the utilization of plant cell-wall polysaccharides, including xylan, arabinan and galactan. The bacterium uses a number of extracellular enzymes that break down the high-molecular-weight polysaccharides into short oligosaccharides, which enter the cell and are further hydrolyzed into sugar monomers by dedicated intracellular glycoside hydrolases. The interest in the biochemical characterization and structural analysis of these proteins originates mainly from the wide range of their potential biotechnological applications. Studying the different hemicellulolytic utilization systems in G. stearothermophilus T1, a new galactan-utilization gene cluster was recently identified, which encodes a number of proteins, one of which is a GH1 putative 6-phospho-beta-galactosidase (Gan1D). Gan1D has recently been cloned, overexpressed, purified and crystallized as part of its comprehensive structure-function study. The best crystals obtained for this enzyme belonged to the triclinic space group P1, with average crystallographic unit-cell parameters of a = 67.0, b = 78.1, c = 92.1 A, alpha = 102.4, beta = 93.5, gamma = 91.7 degrees . A full diffraction data set to 1.33 A resolution has been collected for the wild-type enzyme, as measured from flash-cooled crystals at 100 K, using synchrotron radiation. These data are currently being used for the detailed three-dimensional crystal structure analysis of Gan1D.

Genes in order:

AHL67640.1, 1-1437 (+): CAZyme, GH1
AHL67641.1, 1443-2198 (-): transcription factor, HTH_6
AHL67642.1, 2323-3666 (+): CAZyme, GH4
AHL67643.1, 3880-4746 (+): putative transposase
AHL67644.1, 4966-5979 (+): transporter, TC 3.A.1.2.20
AHL67645.1, 6142-7611 (+): transporter, TC 8.A.59.2.1
AHL67646.1, 7589-9130 (+): transcription factor, HTH_AraC,HTH_AraC,DBD-SUPERFAMILY + 0036286,DBD-SUPERFAMILY + 0035607
AHL67647.1, 9445-10743 (+): transporter, TC 3.A.1.1.24
AHL67648.1, 10805-11776 (+): transporter, TC 3.A.1.1.30
AHL67649.1, 11776-12597 (+): transporter, TC 3.A.1.1.24
AHL67650.1 (frk), 12760-13632 (+): putative fructokinase